RPL21P12 (Homo sapiens): relations recorded in Comparative Toxicogenomics Database

RPL21P12 is affected by aristolochic acid A [PMID 33212167].